Possible Homo sapiens genes, matched automatically to the figure's text: NR2F1-AS1, MTOR, NR2F1

Caption: During pancreatic tumorigenesis, NR2F1-AS1 was transcriptionally upregulated by a hypoxia-inducible factor, HIF-1α. NR2F1-AS1 promoted PC cell proliferation, migration, and invasion via activating the NR2F1/AKT/mTOR pathway. Mechanistically, NR2F1-AS1 positively regulated the neighboring NR2F1 gene, which subsequently activated AKT/mTOR signaling, resulting in the upregulation of HIF-1α.
Paper: Hypoxia-induced long noncoding RNA NR2F1-AS1 maintains pancreatic cancer proliferation, migration, and invasion by activating the NR2F1/AKT/mTOR axis. Yanqing Liu, et al. Cell Death Dis. 2022 Mar;13(3):232. PMC8918554, F9
Pathway figure: The functions of NR2F1-AS1 in pancreatic cancer
